MNXR202509: reaction in the MetaNetX namespace

Reaction: delta-dodecalactone (MNXM104285) + H2O (WATER) = 5-hydroxydodecanoate (MNXM145413) + H(+) (MNXM1)
Mass and charge balanced.
Compounds:
- delta-dodecalactone (MNXM104285; chebi:171817), C12H22O2, charge 0, SMILES CCCCCCCC1CCCC(=O)O1
- H2O (WATER; mnx:WATER), H2O, charge 0, SMILES [H]O[H]
- 5-hydroxydodecanoate (MNXM145413; chebi:195418), C12H23O3, charge -1, SMILES CCCCCCCC(O)CCCC(=O)[O-]
- H(+) (MNXM1; mnx:PROTON), H, charge 1, SMILES [H+]

The same reaction in each source database:
- Rhea 76751: 5-hydroxydodecanoate + H(+) = delta-dodecalactone + H2O
